Pathway figure: Proposed mechanism by which epigenetic modifications in T cells may induce idiopathic and drug-induced lupus
Paper: Aberrant T cell ERK pathway signaling and chromatin structure in lupus. Gabriela Gorelik, et al. Autoimmun Rev. ;8(3):196-198. PMC2642928, Figure 1
Automatic matches of the figure's words to Homo sapiens gene names (unchecked): MAPK3, CD40LG, CD70, MAPK1

Caption: Proposed mechanism by which epigenetic modifications in T cells may induce idiopathic and drug-induced lupus. Decreased ERK pathway signaling due to impaired PKCδ decreases DNA methylation what modifies gene expression making T cells autoreactive.
